Curated chemical-gene interactions, Comparative Toxicogenomics Database
Organism: Mus musculus

The compound results in increased expression of protein:
- Gclc, Hmox1, Nfe2l2 (PMID 24142884)
- Keap1 (PMID 33098623)

The compound results in decreased expression of protein:
- Gclc, Hmox1, Nqo1 (PMID 33098623)

The compound results in increased expression of mRNA:
- Gclc, Hmox1, Nfe2l2 (PMID 24142884)

Effects on cell and tissue processes:
- the compound results in increased apoptotic chromosome condensation, in Testis, Spermatogonia (PMID 33098623)
- the compound results in increased apoptotic process, in Leydig Cells (PMID 33098623)
- the compound results in increased apoptotic process, in Sertoli Cells (PMID 33098623)
- the compound affects the reaction [[[1-palmitoyl-2-lysophosphatidylcholine results in increased susceptibility to Adenosine Triphosphate] which affects cellular calcium ion homeostasis] which results in increased import of Calcium], in Microglia, Cell Line, Transformed (PMID 17437542)
- the compound affects the reaction [[Adenosine Triphosphate affects cellular calcium ion homeostasis] which results in increased import of Calcium], in Microglia, Cell Line, Transformed (PMID 17437542)
- the compound inhibits the reaction [[1-palmitoyl-2-lysophosphatidylcholine affects cellular calcium ion homeostasis] which results in increased import of Calcium], in Microglia, Cell Line, Transformed (PMID 17437542)
- the compound affects DNA metabolic process, in Testis (PMID 33098623)
- [the compound affects DNA metabolic process] which results in increased abundance of 8-Hydroxy-2'-Deoxyguanosine, in Testis (PMID 33098623)
- the compound results in increased DNA modification, in Lung (PMID 24142884)
- the compound results in increased DNA modification, in Testis (PMID 33098623)
- [the compound results in increased DNA modification] which results in increased abundance of 8-Hydroxy-2'-Deoxyguanosine, in Lung (PMID 24142884)
- [the compound results in increased DNA modification] which results in increased abundance of 8-Hydroxy-2'-Deoxyguanosine, in Testis (PMID 33098623)
- the compound affects glutathione metabolic process, in Testis (PMID 33098623)
- [the compound affects glutathione metabolic process] which results in decreased abundance of Glutathione, in Testis (PMID 33098623)
- the compound results in decreased glutathione peroxidase activity, in Testis (PMID 33098623)
- the compound results in decreased glutathione transferase activity, in Testis (PMID 33098623)
- the compound results in increased leukocyte chemotaxis involved in inflammatory response, in Lung (PMID 24142884)
- the compound affects lipid catabolic process, in Testis (PMID 33098623)
- [the compound affects lipid catabolic process] which results in increased abundance of Malondialdehyde, in Testis (PMID 33098623)
- the compound results in increased lipid oxidation, in Lung (PMID 24142884)
- [the compound results in increased lipid oxidation] which results in increased abundance of Malondialdehyde, in Lung (PMID 24142884)
- the compound results in increased lymphocyte chemotaxis, in Lung (PMID 24142884)
- the compound results in increased necrotic cell death, in Leydig Cells (PMID 33098623)
- the compound results in increased necrotic cell death, in Sertoli Cells (PMID 33098623)
- the compound results in increased positive regulation of eosinophil extravasation, in Lung (PMID 24142884)
- the compound results in increased positive regulation of macrophage chemotaxis, in Lung (PMID 24142884)
- the compound results in increased positive regulation of neutrophil extravasation, in Lung (PMID 24142884)
- the compound results in increased positive regulation of reactive oxygen species biosynthetic process, in Lung (PMID 24142884)
- [the compound results in increased positive regulation of reactive oxygen species biosynthetic process] which results in increased abundance of Hydrogen Peroxide, in Lung (PMID 24142884)
- [the compound results in increased positive regulation of reactive oxygen species biosynthetic process] which results in increased abundance of Superoxides, in Lung (PMID 24142884)
- the compound results in increased protein oxidation, in Lung (PMID 24142884)
- the compound results in increased protein oxidation, in Testis (PMID 33098623)
- the compound affects reactive oxygen species metabolic process, in Testis (PMID 33098623)
- [the compound affects reactive oxygen species metabolic process] which results in increased abundance of Reactive Oxygen Species, in Testis (PMID 33098623)
- the compound results in decreased superoxide dismutase activity, in Testis (PMID 33098623)

Compound: lanthanum chloride (MeSH C028521)
